AMP biosynthesis via salvage pathway in Streptococcus pneumoniae (strain ATCC 700669 / Spain 23F-1)

Class: Purine metabolism

Sub-pathway: AMP from ADP
Step 1 of 1: Adenylate kinase, gene adk (SPN23F02200), UniProt B8ZKQ1, EC 2.7.4.3
  AMP + ATP = 2 ADP [RHEA:12973]
  Location: Cytoplasm
  Evidence for the pathway: by sequence model

Sub-pathway: AMP from adenine
Step 1 of 1: Adenine phosphoribosyltransferase, gene apt (SPN23F15940), UniProt B8ZLT9, EC 2.4.2.7
  AMP + diphosphate = 5-phospho-alpha-D-ribose 1-diphosphate + adenine [RHEA:16609]
  Location: Cytoplasm
  Evidence for the pathway: by sequence model
